Pathway figure: Glucose-6-phosphate dehydrogenase is critical for suppression of cardiac hypertrophy by H2S
Paper: Glucose-6-phosphate dehydrogenase is critical for suppression of cardiac hypertrophy by H2S. Aastha Chhabra, et al. Cell Death Discov. 2018;4:6. PMC5841415, F8

Caption: β-adrenergic receptor (β-AR) stimulation—known to culminate in cardiac hypertrophy—rapidly lowers endogenous levels of H2S in cardiomyocytes. H2S is intrinsically linked (directly) to G6PD activity (and production of NADPH), via multiple processes, and this phenomenon is causally involved in suppression of cardiac hypertrophy (by H2S) in both cellular and animal model systems. Progression of cardiac hypertrophy and ensuing dysfunction is, per se, known to be associated with modulation of glucose utilization pathway. G6PD: glucose-6-phosphate dehydrogenase, G6P: glucose-6-phosphate, 6PGL: 6-phospho-gluconolactone, F6P: fructose-6-phosphate, RIB5P: ribulose-5-phosphate, DHAP: dihydroxy acetone-phosphate, PGA: glyceraldehyde-3-phosphate
